Ikbke (MGI:MGI:1929612)
GO-CAM causal activity model. Organism: Mus musculus.

Annotated activities:
- Ikbke has IkappaB kinase activity [PMID 10421793]